MNXR202920: reaction in the MetaNetX namespace

Reaction: a very long-chain fatty acyl-CoA + acetyl-CoA = a very-long-chain 3-oxoacyl-CoA + CoA
Not balanced or not checked.
Compounds:
- a very long-chain fatty acyl-CoA (MNXM1089170; chebi:138261), C22H31N7O17P3S*, charge -4, SMILES [*]C(=O)SCCNC(=O)CCNC(=O)[C@H](O)C(C)(C)COP(=O)([O-])OP(=O)([O-])OC[C@H]1O[C@@H](N2C=NC3=C2N=CN=C3N)[C@H](O)[C@@H]1OP(=O)([O-])[O-]
- acetyl-CoA (MNXM1104266; chebi:57288), C23H34N7O17P3S, charge -4, SMILES CC(=O)SCCNC(=O)CCNC(=O)[C@H](O)C(C)(C)COP(=O)([O-])OP(=O)([O-])OC[C@H]1O[C@@H](N2C=NC3=C2N=CN=C3N)[C@H](O)[C@@H]1OP(=O)([O-])[O-]
- a very-long-chain 3-oxoacyl-CoA (MNXM148558; chebi:90725), C24H33N7O18P3S*, charge -4, SMILES [*]C(=O)CC(=O)SCCNC(=O)CCNC(=O)[C@H](O)C(C)(C)COP(=O)([O-])OP(=O)([O-])OC[C@H]1O[C@@H](N2C=NC3=C2N=CN=C3N)[C@H](O)[C@@H]1OP(=O)([O-])[O-]
- CoA (MNXM727276; chebi:57287), C21H32N7O16P3S, charge -4, SMILES CC(C)(COP(=O)([O-])OP(=O)([O-])OC[C@H]1O[C@@H](N2C=NC3=C2N=CN=C3N)[C@H](O)[C@@H]1OP(=O)([O-])[O-])[C@@H](O)C(=O)NCCC(=O)NCCS

The same reaction in each source database:
- Rhea 78895: a very long-chain fatty acyl-CoA + acetyl-CoA = a very-long-chain 3-oxoacyl-CoA + CoA
